Rdc2, Flavin-dependent halogenase (MITE MITE0000506; uniprot B3FWT7, genpept ACD39771.1)

Organism: Pochonia chlamydosporia
Cluster: radicicol (MIBiG BGC0000134)
Cofactors: FAD, NAD
Halogenation of dihydroresorcylide in the radicicol pathway. Rdc2 additionally halogenases dihydroresorcylide and specific hydroxyquinolines. Non Substrate: 2/4/8-Hydroxyquinoline isomers, quinoline

Reaction 1: halogenation. Iterate chlorination of dihydroresorcylide. Reaction SMARTS shows all derivates trough 'any bond'.
  C[C]1CCCCCC(=O)Cc2cc(O)cc(O)c2C(=O)O1 => CC1CCCCCC(=O)Cc2c(Cl)c(O)c(Cl)c(O)c2C(=O)O1 (Chlorination occurs sequentially at C13 and then C15.)
  reaction SMARTS: [#6:1]/[#6@@:2]1-[#8:21]-[#6:19](=[#8:20])-[#6:12]2:[#6:13](-[#8:18]):[#6:14]:[#6:15](-[#8:17]):[#6:16]:[#6:11]:2-[#6:10]-[#6:8](=[#8:9])-[#6:7]-[#6:6]-[#6:5]~[#6:4]-[#6:3]-1>>[#6:1]/[#6@@:2]1-[#8:21]-[#6:19](=[#8:20])-[#6:12]2:[#6:13](-[#8:18]):[#6:14](-[Cl]):[#6:15](-[#8:17]):[#6:16](-[Cl]):[#6:11]:2-[#6:10]-[#6:8](=[#8:9])-[#6:7]-[#6:6]-[#6:5]~[#6:4]-[#6:3]-1
  evidence: Heterologous expression, In vitro assay; doi:10.1002/cbic.201000439
Reaction 2: halogenation. Iterate bromination of dihydroresorcylide. Reaction SMARTS shows all derivates trough 'any bond'.
  C[C]1CCCCCC(=O)Cc2cc(O)cc(O)c2C(=O)O1 => CC1CCCCCC(=O)Cc2c(Br)c(O)c(Br)c(O)c2C(=O)O1 (Bromination occurs sequentially at C13 and then C15.)
  reaction SMARTS: [#6:1]/[#6@@:2]1-[#8:21]-[#6:19](=[#8:20])-[#6:12]2:[#6:13](-[#8:18]):[#6:14]:[#6:15](-[#8:17]):[#6:16]:[#6:11]:2-[#6:10]-[#6:8](=[#8:9])-[#6:7]-[#6:6]-[#6:5]~[#6:4]-[#6:3]-1>>[#6:1]/[#6@@:2]1-[#8:21]-[#6:19](=[#8:20])-[#6:12]2:[#6:13](-[#8:18]):[#6:14](-Br):[#6:15](-[#8:17]):[#6:16](-Br):[#6:11]:2-[#6:10]-[#6:8](=[#8:9])-[#6:7]-[#6:6]-[#6:5]~[#6:4]-[#6:3]-1
  evidence: Heterologous expression, In vitro assay; doi:10.1002/cbic.201000439
Reaction 3: halogenation. Chlorination of 3-Hydroxyquinoline on position 4
  OC1=CNc2ccccc2C1 => OC1=CNc2ccccc2C1Cl (Product: 3-Hydroxy-4-chloroquinoline (3a))
  reaction SMARTS: [#6:1]1:[#6:6]:[#6:5]2-[#6:7]-[#6:8](-[#8:11])=[#6:9]-[#7:10]-[#6:4]:2:[#6:3]:[#6:2]:1>>[#6:1]1:[#6:6]:[#6:5]2-[#6:7](-[Cl])-[#6:8](-[#8:11])=[#6:9]-[#7:10]-[#6:4]:2:[#6:3]:[#6:2]:1
  evidence: Heterologous expression, In vitro assay; doi:10.1016/j.tetlet.2016.10.044
Reaction 4: halogenation. Chlorination of 5-Hydroxyquinoline on position 6
  Oc1cccc2c1CC=CN2 => Oc1c(Cl)ccc2c1CC=CN2 (Product: 5-Hydroxy-6-chloroquinoline (5a))
  reaction SMARTS: [#6:1]1:[#6:6](-[#8:11]):[#6:5]2-[#6:7]-[#6:8]=[#6:9]-[#7:10]-[#6:4]:2:[#6:3]:[#6:2]:1>>[#6:1]1(-[Cl]):[#6:6](-[#8:11]):[#6:5]2-[#6:7]-[#6:8]=[#6:9]-[#7:10]-[#6:4]:2:[#6:3]:[#6:2]:1
  evidence: Heterologous expression, In vitro assay; doi:10.1016/j.tetlet.2016.10.044
Reaction 5: halogenation. Chlorination of 6-Hydroxyquinoline on position 5
  Oc1ccc2c(c1)CC=CN2 => Oc1ccc2c(c1Cl)CC=CN2 (Product: 5-Chloro-6-hydroxyquinoline (6a))
  reaction SMARTS: [#6:1]1(-[#8:11]):[#6:6]:[#6:5]2-[#6:7]-[#6:8]=[#6:9]-[#7:10]-[#6:4]:2:[#6:3]:[#6:2]:1>>[#6:1]1(-[#8:11]):[#6:6](-[Cl]):[#6:5]2-[#6:7]-[#6:8]=[#6:9]-[#7:10]-[#6:4]:2:[#6:3]:[#6:2]:1
  evidence: Heterologous expression, In vitro assay; doi:10.1016/j.tetlet.2016.10.044
Reaction 6: halogenation. Chlorination of 7-Hydroxyquinoline on position 6
  Oc1ccc2c(c1)NC=CC2 => Oc1ccc2c(c1Cl)NC=CC2 (Product: 7-Hydroxy-8-chloroquinoline (7a))
  reaction SMARTS: [#6:1]1:[#6:6]:[#6:5]2-[#6:7]-[#6:8]=[#6:9]-[#7:10]-[#6:4]:2:[#6:3]:[#6:2]:1-[#8:11]>>[#6:1]1:[#6:6]:[#6:5]2-[#6:7]-[#6:8]=[#6:9]-[#7:10]-[#6:4]:2:[#6:3](-[Cl]):[#6:2]:1-[#8:11]
  evidence: Heterologous expression, In vitro assay; doi:10.1016/j.tetlet.2016.10.044

References: doi:10.1002/cbic.201000439, doi:10.1016/j.tetlet.2016.10.044